Pyrilamine
Danio rerio, Comparative Toxicogenomics Database, MeSH D011738

Pyrilamine binds to protein:
- hrh1 (PMID 17496723)

Interactions in context:
- Pyrilamine binds to and affects the activity of HRH1 protein (PMID 17496723)
